Regulator: PIK-75 Hydrochloride
Type: chemical
Organism: Homo sapiens
Identifier: CID:45265864

Targets:
PIK-75 Hydrochloride (chemical) down-regulates PI3K (complex) by chemical inhibition. Other
PIK-75 Hydrochloride (chemical) down-regulates PIK3CA by chemical inhibition. Other
PIK-75 Hydrochloride (chemical) down-regulates PRKDC by chemical inhibition. Other